Organism: Mus musculus
Source: PhosphoSitePlus regulatory sites

Modified sites with a known effect (5):
- S121 phosphorylation: EDKYRRAsEELDGLF | domain HJURP_C | function: protein stabilization; molecular association, regulation; protein conformation; activity, inhibited | process: cell differentiation, altered; transcription, inhibited | protein binding: HDAC9 (induced); ASH2L (disrupted); HDAC4 (induced) | PMID 18299387; 23723416
- S180 phosphorylation: LTDPRLLsPQQPALQ | function: activity, induced | PMID 10849446
- S190 phosphorylation: QPALQRNsVSPGLPQ | function: protein stabilization; molecular association, regulation; protein conformation; activity, inhibited | process: cell differentiation, altered; transcription, inhibited | protein binding: HDAC9 (induced); ASH2L (disrupted); HDAC4 (induced) | PMID 18299387; 23723416
- K432 acetylation: THPHISIkSEPVSPS | process: cell differentiation, induced; transcription, induced | PMID 16166628
- S437 phosphorylation: SIKSEPVsPSRERSP | process: apoptosis, induced | PMID 16407541

Protein: Mef2d (myocyte enhancer factor 2D)
Protein type: DNA-binding; Transcription factor
UniProt: Q63943
